LIPM (lipase, family member M)
Signalling relations curated in SPIKE. Organism: Homo sapiens.

- Interacts with: CNOT8 (IP) [PMID 17353931]